MNXR150808: reaction in the MetaNetX namespace

Reaction: 13-desoxypaxilline (MNXM1100319) + a reduced flavin (MNXM728238) + O2 (MNXM735438) = paspalicine (MNXM1100334) + an oxidized flavin (MNXM729100) + 2 H2O (WATER)
Not balanced or not checked.
Compounds:
- 13-desoxypaxilline (MNXM1100319; chebi:187070), C27H33NO3, charge 0, SMILES CC(C)(O)[C@H]1O[C@H]2CC[C@@]3(C)[C@@H](CC[C@H]4CC5=C(NC6=C5C=CC=C6)[C@@]43C)C2=CC1=O
- a reduced flavin (MNXM728238; chebi:62787), C12H11N4O2*, charge 0, SMILES [*]N1C2=CC(C)=C(C)C=C2NC2=C1NC(=O)NC2=O
- O2 (MNXM735438; chebi:15379), O2, charge 0, SMILES O=O
- paspalicine (MNXM1100334; chebi:181382), C27H31NO3, charge 0, SMILES CC1(C)O[C@@]23CC[C@@]4(C)[C@@H](CC[C@H]5CC6=C(NC7=C6C=CC=C7)[C@@]54C)C2=CC(=O)[C@@H]1O3
- an oxidized flavin (MNXM729100; chebi:60531), C12H8N4O2*, charge -1, SMILES [*]N1C2=CC(C)=C(C)C=C2N=C2C(=O)[N-]C(=O)N=C21
- H2O (WATER; mnx:WATER), H2O, charge 0, SMILES [H]O[H]
EC numbers: 1.14.19

The same reaction in each source database:
- MetaCyc RXN-15737: 13-desoxypaxilline + a reduced [NADPH-hemoprotein reductase] + dioxygen => paspalicine + an oxidized [NADPH-hemoprotein reductase] + 2 H2O
